MNXR162161: Phospholipase D (16:0/20:5(5Z,8Z,11Z,14Z,17Z)) (phosphatidylcholine)

Reaction: 1-hexadecanoyl-2-5,8,11,14,17-eicosapentaenoyl-sn-glycerol-3-phosphate + choline = Phosphatidylcholine(16:0/20:5(5Z,8Z,11Z,14Z,17Z)) + H2O
Not balanced or not checked.

The same reaction in each source database:
- BiGG PLDPC_PALM_EPA_c (Phospholipase D (16:0/20:5(5Z,8Z,11Z,14Z,17Z)) (phosphatidylcholine)): Choline C5H14NO + H+ + 1-hexadecanoyl-2-5,8,11,14,17-eicosapentaenoyl-sn-glycerol-3-phosphate = H2O H2O + Phosphatidylcholine(16:0/20:5(5Z,8Z,11Z,14Z,17Z))
